Target: TBC1D19
Organism: Homo sapiens
Identifier: Q8N5T2
Protein name: TBC1 domain family member 19

Regulation collected from pathway and interaction resources:
AR (Androgen receptor) regulates transcription of TBC1D19 [HTRIdb; PMID 20610535]

Intercellular roles and location: intracellular, transmembrane